Relations of Homo sapiens NAGK in PathBank, through Pathway Commons
Pathway Commons derived these pairs by rule from the database's reactions. Any PMIDs belong to those reactions, and may not test the pair.

NAGK catalyses a step that precedes the step catalysed by ADCY1; ADCY10; ADCY2; GNAS; NME6; PC.